mannosyl-glycoprotein endo-beta-N-acetylglucosaminidase
EC 3.2.1.96
Class: Hydrolases > Glycosylases > Glycosidases, i.e. enzymes that hydrolyse O- and S-glycosyl compounds
Systematic name: glycopeptide-D-mannosyl-N4-(N-acetyl-D-glucosaminyl)2-asparagine 1,4-N-acetyl-beta-glucosaminohydrolase
Also called: N,N'-diacetylchitobiosyl beta-N-acetylglucosaminidase; endo-beta-N-acetylglucosaminidase; mannosyl-glycoprotein endo-beta-N-acetylglucosamidase; di-N-acetylchitobiosyl beta-N-acetylglucosaminidase; endo-beta-acetylglucosaminidase; endo-beta-(1->4)-N-acetylglucosaminidase; mannosyl-glycoprotein 1,4-N-acetamidodeoxy-beta-D-glycohydrolase; endoglycosidase S; endo-N-acetyl-beta-D-glucosaminidase; endo-N-acetyl-beta-glucosaminidase; endo-beta-N-acetylglucosaminidase D; endo-beta-N-acetylglucosaminidase F; endo-beta-N-acetylglucosaminidase H; endo-beta-N-acetylglucosaminidase L; glycopeptide-D-mannosyl-4-N-(N-acetyl-D-glucosaminyl)2-asparagine 1,4-N-acetyl-beta-glucosaminohydrolase; endoglycosidase H

## Reaction
  Endohydrolysis of the N,N'-diacetylchitobiosyl unit in high-mannose glycopeptides and glycoproteins containing the -[Man(GlcNAc)2]Asn- structure. One N-acetyl-D-glucosamine residue remains attached to the protein
  the rest of the oligosaccharide is released intact

## Pathways
  Other glycan degradation (map00511)

## Comment
  A group of related enzymes.

## Orthologs
  mannosyl-glycoprotein endo-beta-N-acetylglucosaminidase (lytD, lytB, K23989)
  mannosyl-glycoprotein endo-beta-N-acetylglucosaminidase (ENGASE, K01227): human ENGASE; Arabidopsis ENGase85B, ENGase85A
  bifunctional autolysin (atl, K13714)

## History
  EC 3.2.1.96 created 1978

## References
  Chien S et al. Endo-beta-N-acetylglucosaminidase from fig latex. Biochem Biophys Res Commun 76:317-23 (1976) PMID:1027432
  Koide N and Muramatsu T. Endo-beta-N-acetylglucosaminidase acting on carbohydrate moieties of glycoproteins. Purification and properties of the enzyme from Diplococcus pneumoniae. J Biol Chem 249:4897-904 (1974) PMID:4152561
  Pierce RJ et al. Cytosolic location of an endo-N-acetyl-beta-D-glucosaminidase activity in rat liver and kidney. Biochem J 180:673-76 (1979) PMID:486141
  Pierce RJ et al. Demonstration and cytosolic location of an endo-N-acetyl-beta-D-glucosaminidase activity towards an asialo-N-acetyl-lactosaminic-type substrate in rat liver. Biochem J 185:261-4 (1980) PMID:7378051
  Tai T et al. Structural studies of two ovalbumin glycopeptides in relation to the endo-beta-N-acetylglucosaminidase specificity. J Biol Chem 250:8569-75 (1975) PMID:389
  Tarentino AL et al. The release of intact oligosaccharides from specific glycoproteins by endo-beta-N-acetylglucosaminidase H. J Biol Chem 249:818-24 (1974) PMID:4204553
